Complex: eIF2
Organism: Saccharomyces cerevisiae S288C
Source: CYC2008 curated catalogue

Subunits:
1. GCD11
2. SUI2
3. SUI3

Method: Co-purification
References: PMID 8417348